Curated chemical-gene interactions, Comparative Toxicogenomics Database
Organism: Mus musculus

The compound results in increased expression of mRNA:
- Abcf1, Aimp1, Casp1, Ccl19, Ccl20, Ccl22, Ccl25, Ccl6, Ccr10, Ccr9, Ccr2, Ccr3, Ccr6, Cd40lg, Cx3cl1, Cxcl1, Cxcl12, Cxcl15, Cxcl5, Cxcr2, Cxcr3, Cxcr5, Il10ra, Il10rb, Il11, Il13, Il15, Il16, Il1r1, Il1r2, Il2rb, Il2rg, Il3, Il5ra, Il6ra, Il6st, Itgam, Lta, Ltb, Mif, Spp1, Tnf, Tnfrsf1a, Tnfrsf1b (PMID 19818335)

The compound results in decreased expression of mRNA:
- Ccl20, Ccl4, Ccl6, Ccl7, Cxcl1, Cxcl5, Il18 (PMID 19818335)

The compound results in increased expression of protein:
- Cxcl2, Tnf (PMID 19818335)

Effects on cell and tissue processes:
- [Novobiocin co-treated with the compound] results in decreased cell population proliferation, in Cell Line, Tumor (PMID 1739614)
- the compound analog results in decreased viral life cycle, in Fibroblasts, Cell Line, Transformed (PMID 30918074)
- the compound results in decreased viral life cycle, in Fibroblasts, Cell Line, Transformed (PMID 30918074)

Compound: Mycophenolic Acid (MeSH D009173)
